MNXR160888: Phospholipase A2 (18:2(9Z,12Z)/18:3(6Z,9Z,12Z)) (phosphatidylcholine)

Reaction: 1-18:2(9Z,12Z)-2-lysophosphatidylcholine (MNXM1091653) + (6Z,9Z,12Z)-octadecatrienoate (MNXM3995) = Phosphatidylcholine(18:2(9Z,12Z)/18:3(6Z,9Z,12Z)) (MNXM1093784) + H2O (WATER)
Not balanced or not checked.

The same reaction in each source database:
- BiGG PLA2PC_LNA_GLNA_c (Phospholipase A2 (18:2(9Z,12Z)/18:3(6Z,9Z,12Z)) (phosphatidylcholine)): H+ + Gamma-linolenic acid + 1-18:2(9Z,12Z)-2-lysophosphatidylcholine = H2O H2O + Phosphatidylcholine(18:2(9Z,12Z)/18:3(6Z,9Z,12Z))
